A biochemical reaction

Equation
Quinone + Succinate <=> Hydroquinone + Fumarate

Compounds
* Succinate (C00042, C4H6O4)
* Fumarate (C00122, C4H4O4)
* Quinone (C15602)
* Hydroquinone (C15603)

Substrate-product pairs
* Succinate / Fumarate (RC00045)

Pathways
* Citrate cycle (TCA cycle) (map00020)
* Pyruvate metabolism (map00620)
* Butanoate metabolism (map00650)
* Other carbon fixation pathways (map00720)
* Metabolic pathways (map01100)
* Biosynthesis of secondary metabolites (map01110)
* Microbial metabolism in diverse environments (map01120)
* Carbon metabolism (map01200)

Modules
* Citrate cycle (TCA cycle, Krebs cycle) (M00009)
* Citrate cycle, second carbon oxidation, 2-oxoglutarate => oxaloacetate (M00011)
* Succinate dehydrogenase, prokaryotes (M00149)
* Fumarate reductase, prokaryotes (M00150)
* Reductive citrate cycle (Arnon-Buchanan cycle) (M00173)
* Dicarboxylate-hydroxybutyrate cycle (M00374)
* 3-Hydroxypropionate bi-cycle (M00376)
* Methylcitrate cycle (M00982)

This reaction is succinate:quinone oxidoreductase.
KEGG reaction R02164

Enzymes
* 1.3.5.5 15-cis-phytoene desaturase (EC 1.3.5.1)

Orthologs
* succinate dehydrogenase flavoprotein subunit (frdA, fdrA, K00233)
* succinate dehydrogenase (ubiquinone) flavoprotein subunit (SDHA, SDH1, K00234): human SDHA; budding yeast SDH9, SDH1; Arabidopsis SDH1-2, SDH1-1
* succinate dehydrogenase (ubiquinone) iron-sulfur subunit (SDHB, SDH2, K00235): human SDHB; budding yeast SDH2; Arabidopsis SDH2-1, SDH2-2, SDH2-3
* succinate dehydrogenase (ubiquinone) cytochrome b560 subunit (SDHC, SDH3, K00236): human SDHC; budding yeast SDH3, SHH3; Arabidopsis SDH3-2, SDH3-1
* succinate dehydrogenase (ubiquinone) membrane anchor subunit (SDHD, SDH4, K00237): human SDHD; budding yeast SDH4, SHH4
* succinate dehydrogenase flavoprotein subunit (sdhA, frdA, K00239): E. coli sdhA
* succinate dehydrogenase iron-sulfur subunit (sdhB, frdB, K00240): E. coli sdhB
* succinate dehydrogenase cytochrome b subunit (sdhC, frdC, K00241): E. coli sdhC
* succinate dehydrogenase membrane anchor subunit (sdhD, frdD, K00242): E. coli sdhD
* succinate dehydrogenase flavoprotein subunit (frdA, K00244): E. coli frdA
* succinate dehydrogenase iron-sulfur subunit (frdB, K00245): E. coli frdB
* succinate dehydrogenase subunit C (frdC, K00246): E. coli frdC
* succinate dehydrogenase subunit D (frdD, K00247): E. coli frdD
* succinate dehydrogenase subunit D (sdhD, frdD, K18859)
* succinate dehydrogenase subunit D (sdhD, frdD, K18860)
* succinate dehydrogenase (ubiquinone) subunit 4 (SDH4, K25801): Arabidopsis SDH4
* succinate dehydrogenase iron-sulfur subunit (frdB, fdrB, K25995)
* succinate dehydrogenase subunit C (frdC, fdrC, K25996)

Comment
* electron transport complex II

Cross-references
* RHEA: 13716 40526
